MNXR162649: Serine Transport by B0At3

Reaction: Na(+) (MNXM27) [side 1] + chloride (MNXM735978) [side 1] + L-serine (MNXM737787) [side 1] = Na(+) (MNXM27) [side 2] + chloride (MNXM735978) [side 2] + L-serine (MNXM737787) [side 2]
Mass and charge balanced. Transport between compartments.

The same reaction in each source database:
- BiGG SERB0AT3tc (Serine Transport by B0At3): Chloride [cytosol] + Sodium [cytosol] + L-Serine [cytosol] = Chloride [extracellular] + Sodium [extracellular] + L-Serine [extracellular]
- VMH SERB0AT3tc: Sodium [extracellular] + L-serine [extracellular] + Chloride [extracellular] => Sodium [cytosol] + L-serine [cytosol] + Chloride [cytosol]
